UDP-sugar diphosphatase
KEGG ortholog K08077
Symbol: NUDT14
EC: 3.6.1.45

[Functional classification]
- KEGG Orthology (KO) > Not Included in Pathway or Brite > Unclassified: metabolism > Enzymes with EC numbers
- Enzymes > 3. Hydrolases > 3.6  Acting on acid anhydrides > 3.6.1  In phosphorus-containing anhydrides > 3.6.1.45  UDP-sugar diphosphatase

[Genes in model organisms]
- Homo sapiens (human): NUDT14
- Mus musculus (house mouse): Nudt14
- Drosophila melanogaster (fruit fly): CG42813, CG42814
- Rattus norvegicus (rat): Nudt14
- Danio rerio (zebrafish): nudt14

[Cross-references]
- GO: 0008768

[References]
- Yagi T et al. Cloning, expression and characterization of a mammalian Nudix hydrolase-like enzyme that cleaves the pyrophosphate bond of UDP-glucose. Biochem J 370:409-15 (2003) doi:10.1042/BJ20021140
